Map3k14 (mitogen-activated protein kinase kinase kinase 14)
Mus musculus, PhosphoSitePlus kinase-substrate dataset

Notation: residue and position, then seven residues on each side, with modifiable residues in lower case

Substrates (2):
- Jak2 (Janus kinase 2): S633 QEFVKFGsLDTyLKK (in vivo, human kinase)
- Creb1 (cAMP responsive element binding protein 1): S119 EILsRRPsyRkILND in pKID (in vivo); S128 RkILNDLssDAPGVP in pKID (in vitro, human kinase); S100 EsEDsQEsVDsVTDs in pKID (in vitro, human kinase)
